Diazooxonorleucine
Homo sapiens, Comparative Toxicogenomics Database, MeSH D003980

Interactions in context:
- Diazooxonorleucine inhibits the reaction [Glucose results in increased expression of TGFA mRNA] (PMID 8638660)
